organic UV filter and its Photoproducts reproductive toxicity pathways
Adverse outcome pathway 616, AOP-Wiki. Short name: OUVFs and PTP AOP pathways in reproductive toxicity

Events in order:
1. Molecular initiating event: MIE-A: Direct ligand interaction with nuclear hormone receptors (ERα/ERβ, AR) or interference with steroidogenic enzymes (e.g., CYP19A1) → receptor activation/antagonism or enzyme inhibition. [molecular level]
2. Molecular initiating event: MIE-B: Photoactivation / photoproduct formation leading to ROS generation [molecular level]
3. Key event: Altered, Reproductive behaviour [individual level]
4. Key event: Impaired development of, Reproductive organs [individual level]
5. Key event: Decrease, Sperm count [individual level]
6. Key event: Ovulation of oocytes Reduced, Delayed, or Blocked, Decrease or delay in LH surge required for ovulation [individual level]
7. Key event: KE1: Altered steroidogenesis (gene/protein level) [cellular level]
8. Key event: Increase, Oxidative Stress [molecular level]
9. Key event: Elevated mitochondrial ROS and dysfunction [cellular level]
10. Key event: KE5: Altered circulating reproductive hormones [organ level]
11. Key event: Apoptosis [cellular level]
12. Adverse outcome: Reduced fertility / fecundity [individual level]

Causal links:
- MIE-A: Direct ligand interaction with nuclear hormone receptors (ERα/ERβ, AR) or interference with steroidogenic enzymes (e.g., CYP19A1) → receptor activation/antagonism or enzyme inhibition. leads to KE1: Altered steroidogenesis (gene/protein level) (adjacent, evidence high, quantitative understanding moderate)
- MIE-B: Photoactivation / photoproduct formation leading to ROS generation leads to Increase, Oxidative Stress (adjacent, evidence moderate, quantitative understanding low)
- Increase, Oxidative Stress leads to Elevated mitochondrial ROS and dysfunction (adjacent, evidence moderate, quantitative understanding moderate)
- KE1: Altered steroidogenesis (gene/protein level) leads to KE5: Altered circulating reproductive hormones (adjacent, evidence high, quantitative understanding moderate)
- Elevated mitochondrial ROS and dysfunction leads to Apoptosis (adjacent, evidence moderate, quantitative understanding low)
- KE5: Altered circulating reproductive hormones leads to Reduced fertility / fecundity (adjacent, evidence high, quantitative understanding high)
- Apoptosis leads to Reduced fertility / fecundity (adjacent, evidence high, quantitative understanding high)
- MIE-B: Photoactivation / photoproduct formation leading to ROS generation leads to KE1: Altered steroidogenesis (gene/protein level) (non-adjacent)
- MIE-B: Photoactivation / photoproduct formation leading to ROS generation leads to Elevated mitochondrial ROS and dysfunction (non-adjacent, evidence low)

Taxa (evidence): zebrafish (high), Daphnia magna (high), medaka (high), fathead minnow (high), mice (high), Sprague-Dawley (high)
Life stages: Embryo (high), Development (high)